MNXR168490: reaction in the MetaNetX namespace

Reaction: octadecanoyl-CoA (MNXM1104352) + 3 malonyl-CoA (MNXM1106093) + 3 H(+) (MNXM1) = 3 CO2 (MNXM13) + 4-hydroxy-6-(2-oxononadecyl)pyran-2-one (MNXM146961) + 4 CoA (MNXM727276)
Mass and charge balanced.
Compounds:
- octadecanoyl-CoA (MNXM1104352; chebi:57394), C39H66N7O17P3S, charge -4, SMILES CCCCCCCCCCCCCCCCCC(=O)SCCNC(=O)CCNC(=O)[C@H](O)C(C)(C)COP(=O)([O-])OP(=O)([O-])OC[C@H]1O[C@@H](N2C=NC3=C2N=CN=C3N)[C@H](O)[C@@H]1OP(=O)([O-])[O-]
- malonyl-CoA (MNXM1106093; chebi:57384), C24H33N7O19P3S, charge -5, SMILES CC(C)(COP(=O)([O-])OP(=O)([O-])OC[C@H]1O[C@@H](N2C=NC3=C2N=CN=C3N)[C@H](O)[C@@H]1OP(=O)([O-])[O-])[C@@H](O)C(=O)NCCC(=O)NCCSC(=O)CC(=O)[O-]
- H(+) (MNXM1; mnx:PROTON), H, charge 1, SMILES [H+]
- CO2 (MNXM13; chebi:16526), CO2, charge 0, SMILES O=C=O
- 4-hydroxy-6-(2-oxononadecyl)pyran-2-one (MNXM146961; chebi:84172), C24H40O4, charge 0, SMILES CCCCCCCCCCCCCCCCCC(=O)CC1=CC(O)=CC(=O)O1
- CoA (MNXM727276; chebi:57287), C21H32N7O16P3S, charge -4, SMILES CC(C)(COP(=O)([O-])OP(=O)([O-])OC[C@H]1O[C@@H](N2C=NC3=C2N=CN=C3N)[C@H](O)[C@@H]1OP(=O)([O-])[O-])[C@@H](O)C(=O)NCCC(=O)NCCS

The same reaction in each source database:
- Rhea 44272: octadecanoyl-CoA + 3 malonyl-CoA + 3 H(+) = 4-hydroxy-6-(2-oxononadecyl)pyran-2-one + 3 CO2 + 4 CoA
